Organism: Brucella suis (strain ATCC 23445 / NCTC 10510)

Member: Bifunctional protein GlmU, gene glmU (BSUIS_B0579), UniProt A9WYQ2, EC 2.7.7.23, 2.3.1.157
  alpha-D-glucosamine 1-phosphate + acetyl-CoA = N-acetyl-alpha-D-glucosamine 1-phosphate + CoA + H(+) [RHEA:13725]
  N-acetyl-alpha-D-glucosamine 1-phosphate + UTP + H(+) = UDP-N-acetyl-alpha-D-glucosamine + diphosphate [RHEA:13509]
  Cofactors: Mg(2+)
  Location: Cytoplasm
  Evidence for the pathway: by sequence model
Member: UDP-3-O-acylglucosamine N-acyltransferase, gene lpxD (BSUIS_A1201), UniProt B0CGV1, EC 2.3.1.191
  a UDP-3-O-[(3R)-3-hydroxyacyl]-alpha-D-glucosamine + a (3R)-hydroxyacyl-[ACP] = a UDP-2-N,3-O-bis[(3R)-3-hydroxyacyl]-alpha-D-glucosamine + holo-[ACP] + H(+) [RHEA:53836]
  Evidence for the pathway: by sequence model

Pathway: LPS lipid A biosynthesis (bacterial outer membrane biogenesis) in Brucella suis (strain ATCC 23445 / NCTC 10510).
